Pathway: gluconeogenesis
Organism: Pyrococcus abyssi (strain GE5 / Orsay)

Class: Carbohydrate biosynthesis

Member: Phosphoenolpyruvate carboxykinase [GTP], gene pckG (PYRAB16550), UniProt Q9UY53, EC 4.1.1.32
  oxaloacetate + GTP = phosphoenolpyruvate + GDP + CO2 [RHEA:10388]
  Cofactors: Mn(2+)
  Location: Cytoplasm
  Function: Catalyzes the conversion of oxaloacetate (OAA) to phosphoenolpyruvate (PEP), the rate-limiting step in the metabolic pathway that produces glucose from lactate and other precursors derived from the citric acid cycle.
  Evidence for the pathway: by sequence model
Member: Probable phosphoenolpyruvate synthase, gene ppsA (PYRAB00970), UniProt Q9V2H7, EC 2.7.9.2
  pyruvate + ATP + H2O = phosphoenolpyruvate + AMP + phosphate + 2 H(+) [RHEA:11364]
  Cofactors: Mg(2+)
  Function: Catalyzes the phosphorylation of pyruvate to phosphoenolpyruvate.
Member: Triosephosphate isomerase, gene tpiA (PYRAB17360), UniProt Q9UXX2, EC 5.3.1.1
  D-glyceraldehyde 3-phosphate = dihydroxyacetone phosphate [RHEA:18585]
  Location: Cytoplasm
  Function: Involved in the gluconeogenesis. Catalyzes stereospecifically the conversion of dihydroxyacetone phosphate (DHAP) to D-glyceraldehyde-3-phosphate (G3P).
  Evidence for the pathway: by sequence model
